Relations of Homo sapiens PARD6G in Comparative Toxicogenomics Database, through Pathway Commons
Pathway Commons computed the links between genes from records about chemicals. Many just mean that two genes share a chemical or a treatment in the cited papers.

PARD6G is affected by 4,4'-sulfonyldiphenol [PMID 31601247]; Aflatoxin B2 alpha [PMID 30157460]; Arsenic [PMID 25304211]; CGP 52608 [PMID 28238834]; Lactic Acid [PMID 30851411]; N(alpha)-methyl-L-tryptophan [PMID 31054353]; Nor-9-carboxy-delta9-THC [PMID 30521419]; Zinc deficiency [PMID 18593933]; acrylamide [PMID 32763439]; aristolochic acid A [PMID 33212167]; benzo[a]pyrene [PMID 30157460]; bisphenol A [PMID 22576693, 25181051, 29275510, 31601247, 35479511]; cisplatin [PMID 27392435]; paracetamol [PMID 22230336]; sunitinib [PMID 31533062]; valproic acid [PMID 25979313, 29154799].
PARD6G is in a complex with RORA.